Pathway figure: KLF4 regulates the function of cancer cells and immune cells in the TME
Paper: Krüppel‐Like Factor 4, a Hub Gate for Cell Crosstalk in Tumor Microenvironment. Min Tang, et al. Cancer Med. 2026 Jan;15(1). PMC12800926, F2
Candidate Homo sapiens genes, from OCR of the figure and alias matching: KLF4, TAM, CXCR2, SAMHD1, PODXL, STAT3, RAB26, GPA33, EGFR

Caption: KLF4 regulates the function of cancer cells and immune cells in the TME. Cancer Cells: KLF4 exhibits diverse roles in different cancer cell types. In gastric, lung, and pancreatic cancer cells, KLF4 is primarily associated with tumor suppression, possibly mediated by the CXCL8, SAMHD1, PODXL, miR‐106a, and so on. Nevertheless, in colorectal, breast, and prostate cancer cells, KLF4 can function in either tumor progression or tumor suppression, potentially through mechanisms involving STAT3, RAB26, EGFR, GPA33, and so on. TAM: KLF4 influences macrophage polarization. KLF4 promotes macrophage polarization toward the M2 phenotype, potentially involving cytokines such as IL‐4, IL‐10, and IL‐22. M2 macrophages are generally associated with tumor promotion. KLF4 also promotes macrophage polarization toward the M1 phenotype, potentially involving cytokines such as IFN‐γ and TNF‐α. M1 macrophages typically exhibit anti‐tumor activity. MDSCs: KLF4 promotes the immunosuppressive function of MDSCs, potentially related to cytokines and chemokines such as GM‐CSF, CXCL5, CXCR2, and CXCL8. NK Cells: KLF4 enhances NK cell‐mediated cytotoxicity against cancer cells, possibly through the NKG2D receptor pathway
